Network Pharmacology and Molecular Docking Elucidate the Underlying Pharmacological Mechanisms of the Herb Houttuynia cordata in Treating Pneumonia Caused by SARS-CoV-2
Network Pharmacology and Molecular Docking Elucidate the Underlying Pharmacological Mechanisms of the Herb Houttuynia cordata in Treating Pneumonia Caused by SARS-CoV-2. Junying Liu, et al. Viruses. 2022 Jul;14(7):1588. PMC9324059, F5

Key pathway network construction based on KEGG enrichment. (A) Gene–pathway of Houttuynia cordata against pneumonia. The node’s size is related to a degree; pink diamonds are signaling pathways, and blue circles are target genes. (B) Schematic diagram of key signaling pathways of Houttuynia cordata in treating pneumonia. Solid lines are direct actions, and dashed lines are indirect actions. Some intermediate molecules are not presented. Detailed information and key genes are listed in .

Candidate Homo sapiens genes, from OCR of the figure and alias matching: REN, IL10, VEGFA, MTOR, TP53, EGFR, IRS1
